Caption: (A). The three canonical monolignols (left: p-coumaryl, coniferyl and synapyl alcohol) are structurally very related to other lignols (right) produced through the same phenylpropanoid pathway (see ). Of note, the catechol groups in the caffeyl alcohol (producing C units in lignin) and 5-hydroxyconiferyl alcohol allow for a different radical/oxidative reactivity. (B). A few flavonoids (based on a polyphenolic α,β-unsaturated cyclic ketone structure (chromone); left) and hydroxystilbenes and their glycolides (1,3-diphenolic ring linked to a phenolic, catecholic or 2-methoxyphenolic ring through an ethylene residue; right) have been found to be monolignols too and are produced through the acetate/malonate polyketide pathway. Taxonomically, tricin is a flavon; dihydrotricin and naringenin are flavanones, and naringenin chalcone is—as suggested by the name—a chalcone. (C). Two hydroxycinammamides behave as monolignols. They are ferulic acid derivatives, which derive from the amino acid metabolic pathway. (D). Flavonolignans (left of the vertical dashed line) and stilbenolignans (right of the dashed line) are low MW products of reaction between a flavonoid (e.g., tricin) or a hydroxystilbene (e.g., piceatannol) and a phenylpropanoid lignol, whose sub-structures are separated by a red dashed line in the panel. While typical mechanisms for such reactions are listed in . The reader is addressed elsewhere for more comprehensive lists of flavono- [] and stilbenolignan [] structures.
Paper: Lignin, the Lignification Process, and Advanced, Lignin-Based Materials. Maria Balk, et al. Int J Mol Sci. 2023 Jul;24(14):11668. PMC10380785, F2
Pathway figure: Lignin, the Lignification Process, and Advanced, Lignin-Based Materials
